7-methoxy-N-((6-(3-methylisothiazol-5-yl)-(1,2,4)triazolo(4,3-b)pyridazin-3-yl)methyl)-1,5-naphthyridin-4-amine
organism not stated, Comparative Toxicogenomics Database, MeSH C556297

7-methoxy-N-((6-(3-methylisothiazol-5-yl)-(1,2,4)triazolo(4,3-b)pyridazin-3-yl)methyl)-1,5-naphthyridin-4-amine results in decreased activity of protein:
- MET (PMID 20825217)
